TMEM233 (Homo sapiens): relations recorded in Comparative Toxicogenomics Database

TMEM233 is affected by 2,2',5,5'-tetrachlorobiphenyl [PMID 36804509]; benzo[a]pyrene [PMID 27901495, 30157460]; benzo[e]pyrene [PMID 30157460]; dexamethasone [PMID 25047013]; methapyrilene [PMID 30157460]; temozolomide [PMID 31758290].